Protriptyline
Mus musculus, Comparative Toxicogenomics Database, MeSH D011530

Protriptyline results in decreased expression of protein:
- Slc6a2 (PMID 18923402)

Effects on cell and tissue processes:
- Protriptyline inhibits the reaction [INS protein results in increased establishment of protein localization to plasma membrane], in 3T3-L1 Cells (PMID 30591588)
- Protriptyline inhibits the reaction [[INS protein results in increased establishment of protein localization to plasma membrane] which affects the localization of SLC2A4 protein], in 3T3-L1 Cells (PMID 30591588)
